Text mining of the figure suggests these Homo sapiens genes: CBFB, RUNX3, TIAM1

Caption: Schematic presentation of the CBFβ/RUNX3-miR10b-TIAM1 pathway.
Paper: CBFβ/RUNX3-miR10b-TIAM1 molecular axis inhibits proliferation, migration, and invasion of gastric cancer cells. Gaofeng Hu, et al. Int J Clin Exp Pathol. 2019;12(9):3185-3196. PMC6949817, F8
Pathway figure: Schematic presentation of the CBFB/RUNX3-miR10b-TIAM1 pathway
